Type: synthetic organic

Targets:
1. Plasmodium falciparum non-SERCA-type Ca2+ -transporting P-ATPase (pEC50 7.4; plasmodium falciparum nf54; inhibition of gamete formation from mature Stage V male gametocytes; PMID 25422853)
2. Plasmodium falciparum non-SERCA-type Ca2+ -transporting P-ATPase (pEC50 7.9; plasmodium falciparum tm90c2b; [3H]-hypoxanthine incorporation; PMID 25422853)
3. Plasmodium falciparum non-SERCA-type Ca2+ -transporting P-ATPase (pEC50 7.8; plasmodium falciparum tm90c2a; [3H]-hypoxanthine incorporation; PMID 25422853)
4. Plasmodium falciparum non-SERCA-type Ca2+ -transporting P-ATPase (pEC50 7.7; plasmodium falciparum fcr3; [3H]-hypoxanthine incorporation; PMID 25422853)
5. Plasmodium falciparum non-SERCA-type Ca2+ -transporting P-ATPase (pEC50 7.5; plasmodium falciparum hb3; [3H]-hypoxanthine incorporation; PMID 25422853)
6. Plasmodium falciparum non-SERCA-type Ca2+ -transporting P-ATPase (pEC50 7.4; plasmodium falciparum v1/s; [3H]-hypoxanthine incorporation; PMID 25422853)
7. Plasmodium falciparum non-SERCA-type Ca2+ -transporting P-ATPase [ATP4] (pEC50 7.7; plasmodium falciparum 3d7; [3H]-hypoxanthine incorporation; PMID 25422853)
8. Plasmodium falciparum non-SERCA-type Ca2+ -transporting P-ATPase (pEC50 7.1; plasmodium falciparum nf54; inhibition of gamete formation from mature Stage V female gametocytes; PMID 25422853)
9. Plasmodium falciparum non-SERCA-type Ca2+ -transporting P-ATPase (pEC50 7.7; plasmodium falciparum dd2; [3H]-hypoxanthine incorporation; PMID 25422853)

Ligand: PA21A092